zmynd11 (ZFIN:ZDB-GENE-050522-301)
GO-CAM causal activity model. Organism: Danio rerio.

Annotated activities:
- zmynd11 acts causally upstream of or within negative regulation of BMP signaling pathway [direct assay: PMID 16456708]